PIGL (N-acetylglucosaminyl-phosphatidylinositol de-N-acetylase, Q9Y2B2), Homo sapiens

Lipid metabolism enzyme curated in SwissLipids (SLP:000001964). Curated reactions: 1.

- H2O + a 6-(N-acetyl-alpha-D-glucosaminyl)-1-phosphatidyl-1D-myo-inositol => acetate + a 6-(alpha-D-glucosaminyl)-1-phosphatidyl-1D-myo-inositol [RHEA:11661]